Ext1 mouse PMID:28768899
Organism: Mus musculus
Type: Gene Ontology causal activity model
Gene products: Ext1

Steps, upstream to downstream:
1. activity of Ext1 [PMID 28768899]
   occurs in: mesenchymal cell [PMID 28768899]
   is causally upstream of or within step 2 (BMP signaling pathway) [PMID 28768899] (mesenchymal stem cell–like progenitor cells; perichondrial progenitor cells)
2. BMP signaling pathway
   part of: perichondral bone morphogenesis [PMID 28768899]
3. activity of Ext1 [PMID 28768899]
   is causally upstream of or within chondrocyte differentiation [PMID 28768899]
4. activity of Ext1 [PMID 28768899]
   is causally upstream of or within step 5 (perichondral bone morphogenesis) [PMID 28768899] (osteochondromas develop from mesenchymal stem cell–like progenitor cells residing in the perichondrium)
5. perichondral bone morphogenesis
   part of: bone development [PMID 28768899]